MNXR198813: FMN hydrolase

Reaction: FMN + H2O = riboflavin + phosphate
Mass and charge balanced.
Compounds:
- FMN (MNXM1364148; chebi:58210), C17H18N4O9P, charge -3, SMILES CC1=C(C)C=C2C(=C1)N=C1C(=O)[N-]C(=O)N=C1N2C[C@H](O)[C@H](O)[C@H](O)COP(=O)([O-])[O-]
- H2O (WATER; mnx:WATER), H2O, charge 0, SMILES [H]O[H]
- riboflavin (MNXM270; chebi:57986), C17H19N4O6, charge -1, SMILES CC1=C(C)C=C2C(=C1)N=C1C(=O)[N-]C(=O)N=C1N2C[C@H](O)[C@H](O)[C@H](O)CO
- phosphate (MNXM9; chebi:43474), HO4P, charge -2, SMILES [H]OP(=O)([O-])[O-]
EC numbers: 3.1.3.102 (FMN hydrolase)

The same reaction in each source database:
- MetaCyc RXN0-5187: FMN + H2O => riboflavin + phosphate
- Rhea 35587: FMN + H2O = riboflavin + phosphate
